Protein: DYRK1A (dual specificity tyrosine phosphorylation regulated kinase 1A)
Organism: Homo sapiens
Source: PhosphoSitePlus regulatory sites
Protein type: EC 2.7.12.2; KINASE; Kinase, protein; Protein kinase, CMGC; Protein kinase, dual-specificity (non-receptor)
UniProt: Q13627

Modified sites with a known effect (3):
- Y145 phosphorylation: DGYDDDNyDYIVKNG | function: intracellular localization | process: cell cycle regulation; cell differentiation, altered | PMID 21878370
- Y147 phosphorylation: YDDDNYDyIVKNGEK | function: intracellular localization | process: cell cycle regulation; cell differentiation, altered | PMID 21878370
- S529 phosphorylation: SNSGRARsDPTHQHR | function: molecular association, regulation; enzymatic activity, induced | protein binding: 14-3-3 beta (induced) | note: 14-3-3 binding increases catalytic activity of DYRK1A. | PMID 17229891
